A biosynthetic gene cluster
Organism: Streptococcus ratti (NCBI taxon 1341)
Biosynthetic class: ribosomal, RiPP (RiPP type Lanthipeptide)
Locus: DQ145752.1
Annotation: completeness unknown, quality questionable.

Genes, in cluster order
- bhtR (AAZ76596.1; 287 aa, + strand): BhtR. predicted role: biosynthetic, additional; domains TIGR01716
- bhtM1 (AAZ76597.1; 933 aa, + strand): BhtM1. predicted role: biosynthetic; domains DUF4135, LANC_like
- bhtF (AAZ76598.1; 274 aa, + strand): BhtF. predicted role: transport
- bhtE (AAZ76599.1; 238 aa, + strand): BhtE
- bhtM2 (AAZ76600.1; 876 aa, + strand): BhtM2. predicted role: biosynthetic; domains DUF4135, LANC_like
- bhtT (AAZ76601.1; 698 aa, + strand): BhtT. predicted role: transport; domains Peptidase_C39
- bhtA_beta (AAZ76602.1; 62 aa, + strand): BhtA2
- bhtA_alpha (AAZ76603.1; 61 aa, + strand): BhtA1. predicted role: biosynthetic, additional; domains mature_ha

References: PMID 16194596, doi:10.1016/j.femsle.2005.09.003

This cluster makes BHT-Aα, BHT-Aβ (MIBiG BGC0000497).

Compounds
- BHT-Aα: bioactivity: antibacterial
- BHT-Aβ